Metabolic regulation of the Hippo-YAP signaling network
Integration of Hippo-YAP signaling with metabolism. Consuelo Ibar, et al. Dev Cell. ;54(2):256-267. PMC7373816, F2

Simplified schematics illustrating some of the metabolic inputs into the Hippo-YAP signaling network. Glucose has effects through glycolysis, HBP and insulin signaling. (a) Glycolysis promotes a PFK1-TEAD1-YAP complex including the glycolytic enzyme PFK1, promoting YAP activity. Glucose is also required for UDP-GlcNAc generation through the HBP pathway, which is used for OGT-mediated O-GlcNAcylation of YAP and AMOT, increasing their stability and nuclear localization, respectively. Glucose also stimulates insulin release from the pancreas, activating a cascade including PI3K, PDK1 and AKT. AKT can phosphorylate MST1/2 inhibiting its activity. (b) Glucose-dependent activation of YAP through AMPK suppression. Glucose through glycolysis and mitochondrial oxidative phosphorylation (OXPHOS) inactivates AMPK by decreasing AMP/ATP ratio. The glycolysis intermediate fructose-1,6-biphosphate and the glycolytic enzyme Aldolase also inhibit AMPK. In low glucose or high AMP/ATP environments, AMPK is activated, which can inhibit YAP by directly phosphorylating it, and by phosphorylating AMOT, which can stimulate LATS1/2. (c) Hippo-YAP signaling is regulated by the mTOR pathway, providing another input from the Insulin pathway, and also input from amino acids and other nutrients that regulate mTOR signaling. mTORC2 can inhibit MST1 by phosphorylating it. mTOR also suppresses autophagy, which can regulate YAP. (d) Fatty acids increase the expression of JCAD, which inhibits LATS2. Palmitic acid increases levels of MST1, through the activation of IRF3. (e) GPCR receptors have dual roles in Hippo-YAP regulation. Some types, associated with Gα12/13 or Gαq/11, promote activation of YAP proteins through RhoA activation, whereas others associated with Gαs suppress YAP activity through activation of LATS1/2 via cAMP/PKA. The mevalonate pathway can also stimulate RhoA activation by promoting its recruitment to cell membranes. Cholesterol stimulates RhoA through a pathway involving PKA mediated calcium release. RhoA increases YAP activity through effects on the F-actin cytoskeleton.

Automatic matches of the figure's words to Homo sapiens gene names (unchecked): OGT, AMOT, CGAS, IRF3, MST1, IGF2, LATS1, LATS2, JCAD, RHOA, MTOR
Automatic matches of the figure's words to Mus musculus gene names (unchecked): Ogt, Amot, Cgas, Irf3, Mst1, Igf2, Lats1, Lats2, Jcad, Rhoa, Mtor
